BioModels BIOMD0000000133: Izhikevich2004_SpikingNeurons_resonator

Organism: Mammalia
Publication: PMID 15484883
Annotated as: GO:0042391, GO:0001508, GO:0019228

This a model from the article:
Which model to use for cortical spiking neurons?
Izhikevich EM. IEEE Trans Neural Netw. 2004 Sep;15(5):1063-70. 15484883 ,
Abstract:
We discuss the biological plausibility and computational efficiency of some of the most useful models of spiking and bursting neurons. We compare their applicability to large-scale simulations of cortical neural networks.
The model is according to the paper Which Model to Use for Cortical Spiking Neurons? Figure1(K) resonator has been reproduced by MathSBML. The ODE and the parameters values are taken from the a paper Simple Model of Spiking Neurons The original format of the models are encoded in the MATLAB format existed in the ModelDB with Accession number 39948 Figure1 are the simulation results of the same model with different choices of parameters and different stimulus function or events. a=0.1; b=0.26; c=-60; d=-1; V=-62; u=b*V;

Compartments: cell (size 1) GO:0005623

Rules and equations
- d(u)/dt = a * (b * v - u)
- d(v)/dt = 0.04 * v^2 + 5 * v + 140 - u + i

Parameters
a = 0.1; b = 0.26; c = -60; d = -1; Vthresh = 30; i = 0; v = -62; u = -16.12

Events
- event_0000001: when v > Vthresh, set v = c, u = u + d
- event_0000003: when time > 280 and time < 284 or time > 320 and time < 324 or time > 40 and time < 44 or time > 60 and time < 64, set i = 0.65
- event_0000004: when time >= 44 and time <= 60 or time >= 64 and time <= 280, set i = 0
- event_0000005: when time >= 284 and time <= 320 or time >= 324, set i = 0